Ligand: vicadrostat
Type: synthetic organic

Targets:
1. CYP11B1 [CYP11B1] (inhibitor, inhibition; pIC50 5.3; human)
2. CYP11B2 [CYP11B2] (inhibitor, inhibition, selective; pIC50 7.8; human)